# CENPT
Organism: Homo sapiens
Identifier: Q96BT3
Protein name: Centromere protein T

Regulation collected from pathway and interaction resources:
ATM (Serine-protein kinase ATM) acts on CENPT [SPIKE; PMID 17525332]
Binding partners, no direction known: CENPW [BioGRID, HINT, IntAct; PMID 25775162, 19533040, 22304917, 33961781, 35420891, 35525244, 36085283]; DHX29 [HPRD, SPIKE; PMID 16169070]; PPCDC [HPRD, SPIKE; PMID 16169070]; SNCB [HPRD, SPIKE; PMID 16169070]; TCEA2 [HPRD, SPIKE; PMID 16169070]

Intercellular roles and location: intracellular